CIB4 (Homo sapiens): relations recorded in Comparative Toxicogenomics Database

CIB4 is affected by Aflatoxin B2 alpha [PMID 30157460]; aflatoxin B1 [PMID 27153756, 30157460]; all-trans-retinoic acid [PMID 23830798]; benzo[a]pyrene [PMID 22316170, 27901495, 30157460]; benzo[e]pyrene [PMID 30157460]; methapyrilene [PMID 30157460]; propanal [PMID 26079696]; silicon dioxide [PMID 25895662].